Organism: Homo sapiens
Category: Drug Action

Compounds and other labels in the diagram:
Geraniol

Pathway: Geraniol Drug Metabolism Action Pathway (SMP0145111)